Dph1 (MGI:MGI:2151233)
GO-CAM causal activity model. Organism: Mus musculus.

Annotated activities:
- Dph1 acts causally upstream of or within cell population proliferation (acts on population of fibroblast) [mutant phenotype: PMID 14744934]